Organism: Homo sapiens
Category: Metabolic

## Summary
Metabolites of Naratriptan are predicted with biotransformer.

## Proteins
Cytochrome P450 3A4 (CYP3A4, P08684)

## Compounds and other labels in the diagram
Liver; Naratriptan

## References
PMID 35536252

Pathway: Naratriptan Predicted Metabolism Pathway new (PW176101)